Disease: Taurodontism, microdontia, and dens invaginatus
KEGG disease H03055
Category: Congenital malformation

Taurodontism, microdontia, and dens invaginatus (TMDI) is a novel X-linked recessive syndrome. It has been reported that mutations in KIF4A cause this syndrome. KIF4A encodes an ATP-dependent microtubule-based motor protein that participates in the intracellular transport of membranous organelles.

## Genes
* KIF4A (kinesin family member 4A)

## Classification
* Human diseases in ICD-11 classification > 20 Developmental anomalies > Structural developmental anomalies primarily affecting one body system > Structural developmental anomalies of the face, mouth or teeth > LA30  Structural developmental anomalies of teeth and periodontal tissues

## Cross-references
* ICD-11: LA30.Y
* OMIM: 313490

## References
* Gowans LJJ et al. Missense Pathogenic variants in KIF4A Affect Dental Morphogenesis Resulting in X-linked Taurodontism, Microdontia and Dens-Invaginatus. Front Genet 10:800 (2019) doi:10.3389/fgene.2019.00800
